Candidate Homo sapiens genes, from OCR of the figure and alias matching: BMI1, OGT, PCGF1, PCGF3, PCGF6, CCND2, ZEB2, CCND1, CD44, RHOA, RHOC, CCNB1, ZEB1, PTEN, LTBP2, CDH1
Candidate Mus musculus genes, from OCR of the figure and alias matching: Ogt, Myc, Pcgf1, Pcgf3, Pcgf6, Ccnd2, Zeb2, Ccnd1, Cd44, Rhoa, Rhoc, Ccnb1, Zeb1, Pten, Ltbp2, Cdh1, Hif1a

Caption: Multifaceted roles of PRC1 in cancer. (A) The c-Myc protein leads to increased PCGF4 (BMI-1) expression and promotes the transcription repression of target genes p19ARF and p16 repressed at the Ink4a/ARF locus, promoting the proliferation of cancer cells. In contrast, PCGF2 (MEL-18) plays a tumor suppressor role by inhibiting the transcription of c-Myc. (B) PTMs of PRC1 subunits can promote tumorigenesis. Deposition of O-GlcNAcylation on BMI-1 improves its protein stability and inhibits its degradation. Increased levels of BMI-1 protein enhance transcriptional silencing of downstream target genes such as p53, p16, and PTEN, thereby promoting cancer cell proliferation, metastasis, and angiogenesis. (C) PRC1 may also be involved in tumorigenesis and development in a PRC2-independent manner. Interestingly, PRC1 is also found on specific targets that lack the H3K27me3 mark, and these gene loci deposit active marks such as H3K27ac and H3K4me3. The PRC1 subunits PCGF1, PCGF3, and PCGF6 were reported to activate related mechanisms such as PI3K/Akt pathway, EMT, proliferation, and metastasis, thus promoting tumorigenesis. (D) The catalytic subunit of PRC1, RING1B, promotes tumorigenesis through a dual role of gene repression and activation. It promotes cell proliferation and metastasis by activating the transcription of genes such as CCND2 and ZEB2. Meanwhile, it can also promote cell proliferation, invasion, and metastasis by inhibiting the transcription of genes such as LTBP2 and E-cadherin. (E) Overexpression of MEL-18 has been found to play a tumor suppressor role in a variety of cancers. MEL-18 negatively regulates cancer cell proliferation, angiogenesis, invasion, and metastasis by inhibiting the expression of genes such as cyclin D1, Jagged-1, HIF-1α, and ZEB1/2.
Paper: Critical Roles of Polycomb Repressive Complexes in Transcription and Cancer. Guan-Jun Dong, et al. Int J Mol Sci. 2022 Sep;23(17):9574. PMC9455514, F4
Pathway figure: Critical Roles of Polycomb Repressive Complexes in Transcription and Cancer
